Organism: Homo sapiens
EC: 3.1.3.16
Location: Cytoplasmic; Nucleus
General function: Involved in hydrolase activity
Specific function: Calcium-dependent, calmodulin-stimulated protein phosphatase. This subunit may have a role in the calmodulin activation of calcineurin. Dephosphorylates DNM1L, HSPB1 and SSH1.
Domains: Metallophos (PF00149)

Reactions
A phosphoprotein + Water = a protein + Phosphate (experimental data)

Pathways
Alzheimer disease (map05010); Amphetamine addiction (map05031); Amyotrophic lateral sclerosis (map05014); Apoptosis (map04210); Axon guidance (map04360); B cell receptor signaling pathway (map04662); Calcium signaling pathway (map04020); Dopaminergic synapse (map04728); Glutamatergic synapse (map04724); Human T-cell leukemia virus 1 infection (map05166); Long-term potentiation (map04720); MAPK signaling pathway (map04010); Natural killer cell mediated cytotoxicity (map04650); Oocyte meiosis (map04114); Osteoclast differentiation (map04380); T cell receptor signaling pathway (map04660); Tuberculosis (map05152); VEGF signaling pathway (map04370); Wnt signaling pathway (map04310)

Associated metabolites
Calcium; Phosphate; Water

Gene Ontology
Biological process: G1/S transition of mitotic cell cycle; positive regulation of transcription from RNA polymerase II promoter; protein dephosphorylation; calcium ion transport; response to amphetamine; skeletal muscle fiber development; negative regulation of insulin secretion; regulation of excitatory postsynaptic membrane potential; calcineurin-NFAT signaling cascade; protein import into nucleus; regulation of synaptic transmission; transition between fast and slow fiber; response to stress; T cell activation; cellular response to drug; response to calcium ion; cellular response to glucose stimulus
Cellular component: Z disc; calcineurin complex; cytosol; mitochondrion; nucleus; membrane
Function: catalytic activity; hydrolase activity
Molecular function: calmodulin-dependent protein phosphatase activity; calcium ion binding; calmodulin binding; enzyme binding; drug binding

References
PMID 14702039, PMID 15489334, PMID 17974005, PMID 19054851, PMID 15454081, PMID 11842093, PMID 8524402, PMID 8392375, PMID 11114196, PMID 15671020, PMID 18838687, PMID 20590401

Protein: Serine/threonine-protein phosphatase 2B catalytic subunit alpha isoform (gene PPP3CA, UniProt Q08209, HMDBP07948, locus 4q24); also called CAM-PRP catalytic subunit, Calmodulin-dependent calcineurin A subunit alpha isoform